# GCN4 regulon

Organism: Candida albicans SC5314
Source: YEASTRACT+
Targets: 63 genes: 0 with DNA binding evidence, 63 with expression evidence, 0 with both
Sign: positive means that the factor raises the gene's expression

Northern blot - wt vs TF mutant (indirect evidence; PMID 12374745). Strain SC5314. Condition: histidine starvation. Genes positively regulated (5):
ARO4, HIS4, HIS7, LYS1, LYS2

Proteomics - wt vs TF mutant (indirect evidence; Yin 2004, PMID 15274137). Strain SC5314. Condition: SC w/o histidine + 40 mM 3-aminotriazole (3AT) at 30oC. Genes negatively regulated (31):
ACO1, AIP2, ARG1, ARG5,6, ARO3, BAT21, BAT22, C1_03370W_A, C6_03320W_A, C7_03030W_A, CDC19, CDC48, EFT2, END3, FBA1, GPM1, HCH1, HOM6, ILV1, ILV2, ILV5, LYS4, MET6, PGK1, PRE5,
SNZ1, SSB1, SSC1, TDH3, TRP99, VPS4

Proteomics - wt vs TF mutant (indirect evidence; Yin 2004, PMID 15274137). Strain SC5314. Condition: SC w/o histidine + 40 mM 3-aminotriazole (3AT) at 30oC. Genes positively regulated (23):
ACO2, ALA1, APA2, ASC1, C1_07510W_A, C2_08840W_A, C5_02140C_A, C5_02400W_A, COQ5, GRX3, PAM16, PDC11, PMI1, RBP1, RHR2, RPS12, SAH1, SEC72, SKP1, SVF1, TPM2, YST1, ZPR1

Northern blot - wt vs TF mutant (indirect evidence; PMID 15701793). Strain SC5314. Condition: Rich medium + 2% maltose. Genes positively regulated (1):
PCL5

Microarray analysis - wt vs TF mutant (indirect evidence; PMID 16215176). Strain SC5314. Condition: SC + 40 mM 3AT. Genes positively regulated (5):
HIS1, HIS3, HIS4, HIS5, HIS7

Systematic name: C2_09940W_A
Product: amino acid starvation-responsive transcription factor
